Escherichia coli K-12 MG1655: enzymatic reactions outside pathways, EC 2.6

Source: EcoCyc

Reactions:
- an aromatic amino acid + 2-oxoglutarate <=> an aromatic oxo-acid + L-glutamate (EC 2.6.1.57; 2.6.1.57-RXN)
   enzyme: aromatic-amino-acid transaminase, encoded by tyrB (b4054); evidence: experimental, PMID 236311
- L-methionine + a 2-oxo carboxylate <=> 2-oxo-4-methylthiobutanoate + a standard α amino acid (EC 2.6.1.88; R15-RXN)
   enzyme: methionine transaminase, encoded by ybdL (b0600); cofactors: pyridoxal 5'-phosphate; evidence: experimental, PMID 15280032. Note: Only the first half reaction, transfer of the amino group from the amino acid to the PLP cofactor of the enzyme, has been experimentally measured [PMID 15280032].
- pyridoxamine + oxaloacetate <=> pyridoxal + L-aspartate (EC 2.6.1.31; PYROXALTRANSAM-RXN)
   enzyme: pyridoxamine-oxaloacetate transaminase, gene not recorded (protein PYROXALTRANSAM-MONOMER); activated by phosphate; inhibited by pyridoxal 5'-phosphate, L-aspartate, L-glutamate, pyridoxamine 5'-phosphate. Note: This enzyme appears weakly active in E. coli. Since its initial purification no recent work has been done on it. There is no gene associated with it as yet. [PMID 14004226]
- an aliphatic α,ω-diamine + 2-oxoglutarate <=> an aliphatic omega-aminoaldehyde + L-glutamate (EC 2.6.1.29; DIAMTRANSAM-RXN)
   enzyme: diamine transaminase, encoded by patA (b3073); cofactors: pyridoxal 5'-phosphate; inhibited by hydrogen cyanide, semicarbazide, hydroxylamine; evidence: experimental, PMID 12617754
- an aminated amine donor + 2-oxobutanoate <=> (S)-2-aminobutanoate + a deaminated amine donor (EC 2.6.1; RXN0-5200)
   enzyme: 2-oxobutanoate aminotransferase, encoded by avtA (b3572); evidence: experimental, PMID 7040341
- L-kynurenine + 2-oxoglutarate => kynurenate + L-glutamate + H2O + H+ (EC 2.6.1.7; RXN-21858)
   enzyme: kynurenine-oxoglutarate transaminase, encoded by aspC (b0928); cofactors: pyridoxal 5'-phosphate; inhibited by 2-methylaspartate (allosteric), maleate (competitive); Km L-kynurenine 3000 µM; kcat L-kynurenine 0.83 /s; evidence: experimental, PMID 11736651
